MNXR200742: reaction in the MetaNetX namespace

Reaction: a single-stranded DNA [side 1] = a single-stranded DNA [side 2]
Mass and charge balanced. Transport between compartments.
Compounds:
- a single-stranded DNA (MNXM1563198; metacycM:ssDNA-Holder), C15H21O19P4*5, charge -4, SMILES [*]OP(=O)([O-])OC[C@H]1O[C@@H]([*])C[C@@H]1OP(=O)([O-])OC[C@H]1O[C@@H]([*])C[C@@H]1OP(=O)([O-])OC[C@H]1O[C@@H]([*])C[C@@H]1OP(=O)([O-])O[*]

The same reaction in each source database:
- MetaCyc TRANS-RXN2DNV-94: a single-stranded DNA [outside] => a single-stranded DNA [inside]
